A drug

Properties:
  Formula: C12H10N2O5
  Exact mass: 262.0590
  Mol weight: 262.22

Efficacy:
  Antibacterial, Nucleic acid biosynthesis inhibitor

Targets:
  DNA gyrase

Class:
  Antibacterial
  DG01550  Quinolone

Name of this drug: Cinoxacin (JP18/USP/INN)
KEGG drug D00872
Also called: Cinobac (TN)

Classification:
  Anatomical Therapeutic Chemical (ATC) classification > J ANTIINFECTIVES FOR SYSTEMIC USE > J01 ANTIBACTERIALS FOR SYSTEMIC USE > J01M QUINOLONE ANTIBACTERIALS > J01MB Other quinolones > J01MB06 Cinoxacin
  Drug groups > Antibacterial > DG01550  Quinolone
  Antimicrobials > Antibacterials > Nucleic acid synthesis inhibitor > Other quinolone
  Antimicrobials abbreviations > Antibacterials > Nucleic acid synthesis inhibitor > Other quinolone
  Drugs listed in the Japanese Pharmacopoeia > Chemicals

Comment:
  Same as: C08052
  ATC code: J01MB06

Cross-references:
  CAS: 28657-80-9
  PubChem: 7847937
  LigandBox: D00872
  NIKKAJI: J3.169K
